Organism: Leptospira interrogans serogroup Icterohaemorrhagiae serovar Lai (strain 56601)

Member: D-alanine--D-alanine ligase, gene ddl (LA_2058), UniProt Q8F4I2, EC 6.3.2.4
  2 D-alanine + ATP = D-alanyl-D-alanine + ADP + phosphate + H(+) [RHEA:11224]
  Cofactors: Mg(2+), Mn(2+)
  Location: Cytoplasm
  Evidence for the pathway: by sequence model
Member: Phospho-N-acetylmuramoyl-pentapeptide-transferase, gene mraY (LA_2048), UniProt Q8F4J3, EC 2.7.8.13
  UDP-N-acetyl-alpha-D-muramoyl-L-alanyl-gamma-D-glutamyl-meso-2,6-diaminopimeloyl-D-alanyl-D-alanine + di-trans,octa-cis-undecaprenyl phosphate = di-trans,octa-cis-undecaprenyl diphospho-N-acetyl-alpha-D-muramoyl-L-alanyl-D-glutamyl-meso-2,6-diaminopimeloyl-D-alanyl-D-alanine + UMP [RHEA:28386]
  Cofactors: Mg(2+)
  Location: Cell inner membrane; Multi-pass membrane protein
  Function: Catalyzes the initial step of the lipid cycle reactions in the biosynthesis of the cell wall peptidoglycan: transfers peptidoglycan precursor phospho-MurNAc-pentapeptide from UDP-MurNAc-pentapeptide onto the lipid carrier undecaprenyl phosphate, yielding undecaprenyl-pyrophosphoryl-MurNAc-pentapeptide, known as lipid I.
  Evidence for the pathway: by sequence model
Member: UDP-N-acetylenolpyruvoylglucosamine reductase, gene murB (LA_3930), UniProt Q8EZC5, EC 1.3.1.98
  UDP-N-acetyl-alpha-D-muramate + NADP(+) = UDP-N-acetyl-3-O-(1-carboxyvinyl)-alpha-D-glucosamine + NADPH + H(+) [RHEA:12248]
  Cofactors: FAD
  Location: Cytoplasm
  Function: Cell wall formation.
  Evidence for the pathway: by sequence model
Member: UDP-N-acetylmuramoylalanine--D-glutamate ligase, gene murD (LA_0838), UniProt Q8F7V4, EC 6.3.2.9
  UDP-N-acetyl-alpha-D-muramoyl-L-alanine + D-glutamate + ATP = UDP-N-acetyl-alpha-D-muramoyl-L-alanyl-D-glutamate + ADP + phosphate + H(+) [RHEA:16429]
  Location: Cytoplasm
  Evidence for the pathway: by sequence model
Member: UDP-N-acetylmuramoyl-L-alanyl-D-glutamate--2,6-diaminopimelate ligase, gene murE (LA_2047), UniProt Q8F4J4, EC 6.3.2.13
  UDP-N-acetyl-alpha-D-muramoyl-L-alanyl-D-glutamate + meso-2,6-diaminopimelate + ATP = UDP-N-acetyl-alpha-D-muramoyl-L-alanyl-gamma-D-glutamyl-meso-2,6-diaminopimelate + ADP + phosphate + H(+) [RHEA:23676]
  Cofactors: Mg(2+)
  Location: Cytoplasm
  Function: Catalyzes the addition of meso-diaminopimelic acid to the nucleotide precursor UDP-N-acetylmuramoyl-L-alanyl-D-glutamate (UMAG) in the biosynthesis of bacterial cell-wall peptidoglycan.
  Evidence for the pathway: by sequence model
Member: UDP-N-acetylglucosamine--N-acetylmuramyl-(pentapeptide) pyrophosphoryl-undecaprenol N-acetylglucosamine transferase, gene murG (LA_2050), UniProt Q8F4J1, EC 2.4.1.227
  di-trans,octa-cis-undecaprenyl diphospho-N-acetyl-alpha-D-muramoyl-L-alanyl-D-glutamyl-meso-2,6-diaminopimeloyl-D-alanyl-D-alanine + UDP-N-acetyl-alpha-D-glucosamine = di-trans,octa-cis-undecaprenyl diphospho-[N-acetyl-alpha-D-glucosaminyl-(1->4)]-N-acetyl-alpha-D-muramoyl-L-alanyl-D-glutamyl-meso-2,6-diaminopimeloyl-D-alanyl-D-alanine + UDP + H(+) [RHEA:31227]
  Location: Cell inner membrane; Peripheral membrane protein; Cytoplasmic side
  Function: Cell wall formation. Catalyzes the transfer of a GlcNAc subunit on undecaprenyl-pyrophosphoryl-MurNAc-pentapeptide (lipid intermediate I) to form undecaprenyl-pyrophosphoryl-MurNAc-(pentapeptide)GlcNAc (lipid intermediate II).
  Evidence for the pathway: by sequence model
Member: Glutamate racemase, gene murI (LA_3051), UniProt Q8F1S7, EC 5.1.1.3
  L-glutamate = D-glutamate [RHEA:12813]
  Function: Provides the (R)-glutamate required for cell wall biosynthesis.
  Evidence for the pathway: by sequence model

Pathway: peptidoglycan biosynthesis (cell wall biogenesis) in Leptospira interrogans serogroup Icterohaemorrhagiae serovar Lai (strain 56601).
